One subsystem of Kluyveromyces_marxianus-GEM, a genome-scale metabolic model of Kluyveromyces marxianus: 36 reactions and 27 genes.

reaction | equation | compartment | EC | gene rule | PMID
O-Succinyl-L-homoserine succinate-lyase (deaminating; 2-oxobutanoate-forming) | H2O + O-succinyl-L-homoserine ⇌ 2-oxobutanoate + ammonium + H+ + succinate | cytoplasm | 2.5.1.48 | KLMA_80406 or STR2 | -
acetyl-CoA:L-serine O-acetyltransferase | acetyl-CoA + L-serine → CoA + O-acetyl-L-serine | cytoplasm | 2.3.1.30 | - | -
O3-acetyl-L-serine:hydrogen-sulfide 2-amino-2-carboxyethyltransferase; | hydrogen sulfide + O-acetyl-L-serine → acetate + L-cysteine | cytoplasm | 2.5.1.47, 2.5.1.65 | KLMA_40047 or MET17 or cysB | -
L-Cysteine hydrogen-sulfide-lyase (deaminating; pyruvate-forming) | H2O + L-cysteine ⇌ ammonium + H+ + hydrogen sulfide + pyruvate | cytoplasm | 4.4.1.1, 4.4.1.8 | CYS3 or KLMA_80406 or STR3 | -
O-acetyl-L-homoserine:hydrogen sulfide S-(3-amino-3-carboxypropyl)transferase; | hydrogen sulfide + O-acetyl-L-homoserine → acetate + L-homocysteine | cytoplasm | 2.5.1.49 | MET17 | -
S-Adenosyl-L-methionine:L-homocysteine S-methyltransferase | L-homocysteine + S-adenosyl-L-methionine → H+ + L-methionine + S-adenosyl-L-homocysteine | cytoplasm | 2.1.1.10 | SAM4 | -
ATP:L-methionine S-adenosyltransferase | ATP + H2O + L-methionine → diphosphate + phosphate + S-adenosyl-L-methionine | cytoplasm | 2.5.1.6 | SAM2 | -
S-adenosyl-L-methionine carboxy-lyase [(5-deoxy-5-adenosyl)(3-aminopropyl)methylsulfonium-forming] | H+ + S-adenosyl-L-methionine → CO2 + S-adenosylmethioninamine | cytoplasm | 4.1.1.50 | SPE2 | -
S-adenosylmethioninamine:putrescine 3-aminopropyltransferase | putrescine + S-adenosylmethioninamine → 5-S-methyl-5-thioadenosine + H+ + spermidine | cytoplasm | 2.5.1.16 | SPE3 or SPE4 | -
S-methyl-5'-thioadenosine:phosphate S-methyl-5-thio-alpha-D-ribosyl-transferase | 5-S-methyl-5-thioadenosine + phosphate → adenine + S-methyl-5-thio-alpha-D-ribose 1-phosphate | cytoplasm | 2.4.2.28 | MEU1 | -
5-Methylthio-5-deoxy-D-ribose-1-phosphate ketol-isomerase | S-methyl-5-thio-alpha-D-ribose 1-phosphate ⇌ S-methyl-5-thio-D-ribulose 1-phosphate | cytoplasm | 5.3.1.23 | MRI1 | -
S-Methyl-5-thio-D-ribulose-1-phosphate hydro-lyase | S-methyl-5-thio-D-ribulose 1-phosphate ⇌ 5-(methylsulfanyl)-2,3-dioxopentyl phosphate + H2O | cytoplasm | 4.2.1.109 | MDE1 | -
5-(methylsulfanyl)-2,3-dioxopentyl phosphate[c]<=>2-hydroxy-3-keto-5-methylthiopentenyl-1-phosphate[c] | 5-(methylsulfanyl)-2,3-dioxopentyl phosphate ⇌ 2-hydroxy-3-keto-5-methylthiopentenyl-1-phosphate | cytoplasm | 3.1.3.77 | UTR4 | -
2-hydroxy-5-(methylthio)-3-oxopent-1-enyl phosphate phosphohydrolase | 2-hydroxy-3-keto-5-methylthiopentenyl-1-phosphate + H2O ⇌ 1,2-dihydroxy-5-(methylthio)pent-1-en-3-one + phosphate | cytoplasm | 3.1.3.77 | UTR4 | -
1,2-dihydroxy-5-(methylthio)pent-1-en-3-one:oxygen oxidoreductase (formate- and CO-forming) | 1,2-dihydroxy-5-(methylthio)pent-1-en-3-one + oxygen ⇌ 3-(methylthio)propionic acid + CO + formate + 2 H+ | cytoplasm | 1.13.11.53 | ADI1 | -
1,2-dihydroxy-5-(methylthio)pent-1-en-3-one:oxygen oxidoreductase (formate-forming) | 1,2-dihydroxy-5-(methylthio)pent-1-en-3-one + oxygen ⇌ 4-methylthio-2-oxobutanoate + formate + 2 H+ | cytoplasm | 1.13.11.54 | ADI1 | -
4-methylthio-2-oxobutanoate[c]+L-glutamate[c]<=>2-oxoglutarate[c]+L-methionine[c] | 4-methylthio-2-oxobutanoate + L-glutamate ⇌ 2-oxoglutarate + L-methionine | cytoplasm | 2.6.1.5, 2.6.1.57 | AAT1 or AAT2 | -
L-Cysteine:2-oxoglutarate aminotransferase | 2-oxoglutarate + L-cysteine ⇌ L-glutamate + mercaptopyruvate | cytoplasm | 2.6.1.1, 2.6.1.3 | AAT1 or AAT2 | -
L-cysteate:2-oxoglutarate aminotransferase | 2-oxoglutarate + L-cysteate ⇌ 3-sulfopyruvate + L-glutamate | cytoplasm | 2.6.1.1 | AAT1 or AAT2 | -
3-Mercaptopyruvate:cyanide sulfurtransferase | mercaptopyruvate + sulphite → H+ + pyruvate + thiosulfate | cytoplasm | 2.8.1.2 | TUM1 | -
O3-Acetyl-L-serine acetate-lyase (adding hydrogen sulfide) | H+ + O-acetyl-L-serine + thiosulfate → acetate + S-sulfo-L-cysteine | cytoplasm | 2.5.1.47, 2.5.1.48 | STR2 | -
O3-acetyl-L-serine:thiosulfate 2-amino-2-carboxyethyltransferase (reducing, L-cysteine-forming); | O-acetyl-L-serine + thiosulfate + TRX1 → acetate + L-cysteine + sulphite + TRX1 disulphide | cytoplasm | 2.5.1.47, 2.5.1.49 | KLMA_40047 or MET17 or cysB | -
L-cysteine:2-oxoglutarate aminotransferase | 2-oxoglutarate + L-cysteine ⇌ DL-glutamate + mercaptopyruvate | cytoplasm | 2.6.1.1 | AAT1 or AAT2 | -
O-Succinyl-L-homoserine succinate-lyase (adding cysteine) | L-cysteine + O-succinyl-L-homoserine → H+ + L-cystathionine + succinate | cytoplasm | 2.5.1.48 | STR2 | -
L-cystathionine L-homocysteine-lyase (deaminating; pyruvate-forming) | H2O + L-cystathionine → ammonium + L-homocysteine + pyruvate | cytoplasm | 4.4.1.8 | STR3 | -
5-Methyltetrahydrofolate:L-homocysteine S-methyltransferase | 5-methyltetrahydrofolate + 2 H+ + L-homocysteine → L-methionine + THF | cytoplasm | 2.1.1.13 | MET6 | -
L-methionine:oxidized-thioredoxin S-oxidoreductase | H2O + L-methionine + TRX1 disulphide ⇌ L-methionine S-oxide + TRX1 | cytoplasm | 1.8.4.13, 1.8.4.14 | KLMA_40301 | -
5-Methyltetrahydropteroyltri-L-glutamate:L-homocysteine S-methyltransferase | 5-methyltetrahydropteroyltri-L-glutamic acid + L-homocysteine → L-methionine + tetrahydropteroyltri-L-glutamic acid | cytoplasm | 2.1.1.14 | MET6 | -
3-sulfino-L-alanine:2-oxoglutarate aminotransferase | 2-oxoglutarate + 3-sulfino-L-alanine → 3-sulfinylpyruvate + L-glutamate | cytoplasm | 2.6.1.1 | AAT1 or AAT2 | -
5-(methylthio)-2,3-dioxopentyl-phosphate phosphohydrolase (isomerizing) | 5-(methylsulfanyl)-2,3-dioxopentyl phosphate + H2O ⇌ 1,2-dihydroxy-5-(methylthio)pent-1-en-3-one + phosphate | cytoplasm | 3.1.3.77 | UTR4 | -
S-adenosylmethioninamine:spermidine 3-aminopropyltransferase | S-adenosylmethioninamine + spermidine → 5-S-methyl-5-thioadenosine + H+ + spermine | cytoplasm | 2.5.1.16, 2.5.1.22 | SPE3 or SPE4 | -
S-Adenosyl-L-homocysteine hydrolase | H2O + S-adenosyl-L-homocysteine → adenosine + L-homocysteine | cytoplasm | 3.3.1.1 | SAH1 | -
O4-succinyl-L-homoserine:hydrogen sulfide S-(3-amino-3-carboxypropyl)transferase; | hydrogen sulfide + O-succinyl-L-homoserine → L-homocysteine + succinate | cytoplasm | 2.5.1.48, 2.5.1.- | STR2 | -
Acetyl-CoA:L-homoserine O-acetyltransferase | acetyl-CoA + L-homoserine → CoA + O-acetyl-L-homoserine | cytoplasm | 2.3.1.31 | MET2 or cys2 | -
L-Cystine L-Cysteine-lyase (deaminating) | H2O + L-cystine → ammonium + pyruvate + thiocysteine | cytoplasm | 4.4.1.1, 4.4.1.8 | CYS3 or KLMA_80406 or STR3 | -
L-serine[c]<=>dehydroalanine[c]+H2O[c] | L-serine ⇌ dehydroalanine + H2O | cytoplasm | - | CHA1 or SDL1 | -

Subsystem: Cysteine and methionine metabolism